Text mining of the figure suggests these Homo sapiens genes: TSC1, TSC2, RHEB, MLST8, DEPTOR

Caption: Two major complexes of the mTOR signaling pathway and their pathways. Created and Adapted with BioRender.com
Paper: Targeted drug delivery systems for atherosclerosis. Liangxing Tu, et al. J Nanobiotechnology. 2025;23(NA). PMC12016489, F8
Pathway figure: Two major complexes of the mTOR signaling pathway and their pathways
